deoxyneofusapyrone biosynthetic gene cluster (FunBGCs FBGC00710)

Organism: Verticillium dahliae VDG2
Core enzymes: HR-PKS

Genes, in cluster order
- VdG2_02015 (KAF3350200.1): polyketide synthase VdG2_02015
- VdCGT (VdG2_02016; KAF3350201.1): glycosyltransferase VdCGT

References: PMID 38545685, doi:10.1021/jacs.3c12895